# UDP-D-glucose + 1,2-Diacyl-sn-glycerol <=> UDP + alpha-Glc-DAG
KEGG reaction R12902

Equation:
UDP-D-glucose + 1,2-Diacyl-sn-glycerol <=> UDP + alpha-Glc-DAG

Compounds:
* 1,2-Diacyl-sn-glycerol (C00641, C5H6O5R2)

Pathways:
* Teichoic acid biosynthesis (map00552)

Enzymes:
* 1,2-diacylglycerol 3-alpha-glucosyltransferase (EC 2.4.1.337)

Orthologs:
* 1,2-diacylglycerol 3-alpha-glucosyltransferase (mgs, bgsB, K19002)

Comment:
* Same as: R10850
